Curated chemical-gene interactions, Comparative Toxicogenomics Database
Organism: Homo sapiens

The compound results in decreased expression of mRNA:
- SLC46A1 (PMID 19762432)

Compound: Proton Pump Inhibitors (MeSH D054328)
